# RNA-induced silencing complex, RISC 2

Organism: Homo sapiens

## Subunits
Endoribonuclease Dicer (DICER1, UniProt Q9UPY3), EC 3.1.26.3. Double-stranded RNA (dsRNA) endoribonuclease playing a central role in short dsRNA-mediated post-transcriptional gene silencing. Cleaves naturally occurring long dsRNAs and short hairpin pre-microRNAs (miRNA) into fragments of twenty-one to twenty-three nucleotides with 3' overhang of two nucleotides, producing respectively short interfering RNAs (siRNA) and mature microRNAs. SiRNAs and miRNAs serve as guide to direct the RNA-induced silencing complex (RISC) to complementary RNAs to degrade them or prevent their translation. Gene silencing mediated by siRNAs, also called RNA interference, controls the elimination of transcripts from mobile and repetitive DNA elements of the genome but also the degradation of exogenous RNA of viral origin for instance. The miRNA pathway on the other side is a mean to specifically regulate the expression of target genes.
Protein argonaute-2 (AGO2, UniProt Q9UKV8), EC 3.1.26.n2. Required for RNA-mediated gene silencing (RNAi) by the RNA-induced silencing complex (RISC). The 'minimal RISC' appears to include AGO2 bound to a short guide RNA such as a microRNA (miRNA) or short interfering RNA (siRNA). These guide RNAs direct RISC to complementary mRNAs that are targets for RISC-mediated gene silencing. The precise mechanism of gene silencing depends on the degree of complementarity between the miRNA or siRNA and its target. Binding of RISC to a perfectly complementary mRNA generally results in silencing due to endonucleolytic cleavage of the mRNA specifically by AGO2. Binding of RISC to a partially complementary mRNA results in silencing through inhibition of translation, and this is independent of endonuclease activity. May inhibit translation initiation by binding to the 7-methylguanosine cap, thereby preventing the recruitment of the translation initiation factor eIF4-E. May also inhibit translation initiation via interaction with EIF6, which itself binds to the 60S ribosomal subunit and prevents its association with the 40S ribosomal subunit. The inhibition of translational initiation leads to the accumulation of the affected mRNA in cytoplasmic processing bodies (P-bodies), where mRNA degradation may subsequently occur. In some cases RISC-mediated translational repression is also observed for miRNAs that perfectly match the 3' untranslated region (3'-UTR). Can also up-regulate the translation of specific mRNAs under certain growth conditions. Binds to the AU element of the 3'-UTR of the TNF (TNF-alpha) mRNA and up-regulates translation under conditions of serum starvation. Also required for transcriptional gene silencing (TGS), in which short RNAs known as antigene RNAs or agRNAs direct the transcriptional repression of complementary promoter regions.
RISC-loading complex subunit TARBP2 (TARBP2, UniProt Q15633). Required for formation of the RNA induced silencing complex (RISC). Component of the RISC loading complex (RLC), also known as the micro-RNA (miRNA) loading complex (miRLC), which is composed of DICER1, AGO2 and TARBP2. Within the RLC/miRLC, DICER1 and TARBP2 are required to process precursor miRNAs (pre-miRNAs) to mature miRNAs and then load them onto AGO2. AGO2 bound to the mature miRNA constitutes the minimal RISC and may subsequently dissociate from DICER1 and TARBP2. May also play a role in the production of short interfering RNAs (siRNAs) from double-stranded RNA (dsRNA) by DICER1. Binds to the HIV-1 TAR RNA which is located in the long terminal repeat (LTR) of HIV-1, and stimulates translation of TAR-containing RNAs. This is achieved in part at least by binding to and inhibiting EIF2AK2/PKR, thereby reducing phosphorylation and inhibition of EIF2S1/eIF-2-alpha. May also promote translation of TAR-containing RNAs independently of EIF2AK2/PKR.